DPM2 (Homo sapiens): relations recorded in Recon X
These relations were computed from reaction records, so a cited paper may support only one of the underlying steps.

DPM2 catalyses a step that follows the step catalysed by CDIPT [PMID 2425833, 7680492, 8193350, 8407896, 8806613, 8900170 and 10 more]; GALE [PMID 7680492, 8193350, 8407896, 8806613, 9325057, 9463366 and 5 more]; PLD2 [PMID 3135804, 7680492, 8193350, 8407896, 8806613, 9325057 and 6 more]; SLC35D2 [PMID 7680492, 8193350, 8407896, 8806613, 9325057, 9463366 and 7 more]; UAP1 [PMID 7680492, 8193350, 8407896, 8806613, 8900170, 9325057 and 10 more]; UAP1L1 [PMID 7680492, 8193350, 8407896, 8806613, 9325057, 9463366 and 6 more].
DPM2 catalyses a step that precedes the step catalysed by ALG10 [PMID 11420690]; CMPK1 [PMID 7680492, 8193350, 8407896, 8806613, 9325057, 9463366 and 7 more]; NME1 [PMID 7680492, 8193350, 8407896, 8806613, 9325057, 9463366 and 5 more]; NME2 [PMID 7680492, 8193350, 8407896, 8806613, 9325057, 9463366 and 5 more]; NME3 [PMID 7680492, 8193350, 8407896, 8806613, 9325057, 9463366 and 5 more]; NME6 [PMID 7680492, 8193350, 8407896, 8806613, 9325057, 9463366 and 5 more]; PIGL [PMID 7680492, 8193350, 8407896, 8806613, 8900170, 9325057 and 11 more]; RRM1 [PMID 7680492, 8193350, 8407896, 8806613, 9325057, 9463366 and 6 more]; RRM2 [PMID 7680492, 8193350, 8407896, 8806613, 9325057, 9463366 and 6 more]; SI [PMID 7680492, 8193350, 8407896, 8806613, 9325057, 9463366 and 6 more].
DPM2 controls consumption of (alpha-D-mannosyl)5-beta-D-mannosyldiacetylchitobiosyldiphosphodolichol [PMID 11420690]; 1-phosphatidyl-1D-myo-inositol(1-) [PMID 7680492, 8193350, 8407896, 8806613, 8900170, 9325057 and 8 more]; UDP-N-acetyl-alpha-D-glucosamine(2-) [PMID 7680492, 8193350, 8407896, 8806613, 8900170, 9325057 and 8 more]; dolichyl D-mannosyl phosphate [PMID 11420690].
DPM2 controls production of (alpha-D-mannosyl)6-beta-D-mannosyl-diacetylchitobiosyldiphosphodolichol [PMID 11420690]; 6-(N-acetyl-alpha-D-glucosaminyl)-1-phosphatidyl-1D-myo-inositol(1-) [PMID 7680492, 8193350, 8407896, 8806613, 8900170, 9325057 and 8 more]; UDP(3-) [PMID 7680492, 8193350, 8407896, 8806613, 8900170, 9325057 and 8 more]; dolichyl phosphate(2-) [PMID 11420690].
DPM2 is in a complex with DPM1 [PMID 10835346, 14681455, 28616799]; DPM3 [PMID 10835346, 14681455, 28616799]; PIGA [PMID 10944123, 14681455, 16162815, 32156170]; PIGC [PMID 10944123, 14681455, 16162815, 32156170]; PIGH [PMID 10944123, 14681455, 16162815, 32156170]; PIGP [PMID 10944123, 14681455, 16162815, 32156170]; PIGQ [PMID 10944123, 14681455, 16162815, 32156170].